RhmR regulon
Chloroflexus sp. Y-400-fl, RegPrecise 3

Biological process: Rhamnose oligosaccharides utilization
Regulator family: LacI
Regulator locus tag: Chy400_0392
Regulog: RhmR - Chloroflexia
Regulator type: Transcription factor
Regulation mode: repressor
Size: 5 genes in 1 operons
Method: comparative genomics reconstruction; positions are relative to the first gene's start codon

Regulated operons:
- rhmE-rhmF-rhmG-rhmA-GH1. Site: CATACCGATCGATGCCCAGG at -177 (score 5.7). Genes: rhmE (Chy400_0391): Predicted rhamnose oligosaccharide ABC transporter, extracellular solute-binding component; rhmF (Chy400_0390): Predicted rhamnose oligosaccharide ABC transporter, inner membrane component; rhmG (Chy400_0389): Predicted rhamnose oligosaccharide ABC transporter, inner membrane component; rhmA (Chy400_0388): alpha-L-rhamnosidase; GH1 (Chy400_0387): glycoside hydrolase family 1.
